EC 3.1.1.110: xylono-1,5-lactonase

Other names: D-xylono-1,5-lactone lactonase
Class: Hydrolases (EC 3.-.-.-) > Acting on ester bonds (EC 3.1.-.-) > Carboxylic ester hydrolases (EC 3.1.1.-)
Reaction catalysed:
- D-xylono-1,5-lactone + H2O = D-xylonate + H(+)
Rhea reactions: D-xylono-1,5-lactone + H2O = D-xylonate + H(+) (RHEA:59328)
Comments:
- The enzyme, found in bacteria, participates in the degradation of D-xylose. cf. EC 3.1.1.68.
Cofactors recorded on its proteins: Fe(2+) (1)

Swiss-Prot proteins (1 in 1 organisms):
- Caulobacter vibrioides (strain ATCC 19089 / CIP 103742 / CB 15) (Caulobacter crescentus): xylC (Q9A9Z1)
